MetaCyc pathway class: Phosphatidylglycerol Biosynthesis

ModelSEED biochemistry holds 25 reactions in this class.

Broader classes: Phospholipid Biosynthesis; Fatty Acid and Lipid Biosynthesis

Pathways whose reactions all fall in this class (4):
- CDP-diacylglycerol biosynthesis I (14 reactions)
- CDP-diacylglycerol biosynthesis II (9 reactions)
- phosphatidylglycerol biosynthesis I (plastidic) (17 reactions)
- phosphatidylglycerol biosynthesis II (non-plastidic) (22 reactions)